Pseudobaptigenin (cpd07408) in ModelSEED biochemistry

formula C16H9O5, charge -1, mass 282.0; SMILES O=c1c(-c2ccc3c(c2)OCO3)coc2cc([O-])ccc12; InChIKey KNJNBKINYHZUGC-UHFFFAOYSA-M

Synonyms: 3-(1,3-benzodioxol-5-yl)-4-oxo-4H-chromen-7-olate

KEGG C10522; MetaCyc CPD-3628; ChEBI 78327

Formed in:
- Calycosin => 2 H+ + Pseudobaptigenin (rxn07559, EC 1.14.21.8)
- NADPH + O2 + H+ + Calycosin => 2 H2O + NADP + Pseudobaptigenin (rxn39854)
- O2 + Calycosin + Reduced flavin <=> 2 H2O + H+ + Pseudobaptigenin + Flavin (rxn45189)
- O2 + Calycosin + reduced [NADPH--hemoprotein reductase] <=> 2 H2O + H+ + Pseudobaptigenin + oxidized [NADPH--hemoprotein reductase] (rxn49819)
Consumed in:
- NADPH + O2 + H+ + Pseudobaptigenin => H2O + NADP + DMI (rxn07560, EC 1.14.13.53, 1.14.13.89)
- NADPH + O2 + H+ + Pseudobaptigenin => H2O + NADP + 2',7-Dihydroxy-4',5'-methylenedioxyisoflavone (rxn23877, EC 1.14.13.53)
- O2 + Pseudobaptigenin + Reduced flavin <=> H2O + H+ + Flavin + 2',7-Dihydroxy-4',5'-methylenedioxyisoflavone (rxn47582)